Reaction: H+ + Hydrogencarbonate + Cyanate <-> CO2 + Carbamate (SABIO-RK)
Pathways: Metabolic pathways; Nitrogen metabolism
KEGG Reaction: R03546